Data on one enzyme class from the literature (BRENDA)
Natural substrates and products in Anaerocolumna aminovalerica: 5-hydroxypentanoyl-CoA + acetate -> acetyl-CoA + 5-hydroxypentanoate [Eikmanns 1990]
Substrates and products in Anaerocolumna aminovalerica: acetate + (Z)-5-hydroxypent-2-enoyl-CoA -> acetyl-CoA + (Z)-5-hydroxypent-2-enoate [Eikmanns 1990]; acetyl-CoA + (Z)-5-hydroxy-2-pentenoate <=> acetate + (Z)-5-hydroxy-2-pentenoyl-CoA [Eikmanns 1990]; acetyl-CoA + 3-pentenoate -> acetate + 3-pentenoyl-CoA [Eikmanns 1990]; acetyl-CoA + 4-pentenoate -> acetate + 4-pentenoyl-CoA [Eikmanns 1990]; acetyl-CoA + 5-hydroxypentanoate <=> acetate + 5-hydroxypentanoyl-CoA [Eikmanns 1990]; acetyl-CoA + acetate -> acetyl-CoA + acetate [Eikmanns 1990]; acetyl-CoA + propionate <=> acetate + propanoyl-CoA [Eikmanns 1990]; butyryl-CoA + (Z)-5-hydroxy-2-pentenoate -> butyrate + (Z)-5-hydroxy-2-pentenoyl-CoA [Eikmanns 1990]; butyryl-CoA + acetate -> acetyl-CoA + butanoate [Eikmanns 1990]; all substrates are bond in a (Z)-2,3-conformation to the enzyme, crotonate, (E)-5-hydroxy-2-pentenoate, (E)-2-pentenoate and 2,4-pentadienoate are no substrates [Eikmanns 1990]; pentanoyl-CoA + (Z)-5-hydroxy-2-pentenoate -> pentanoate + (Z)-5-hydroxy-2-pentenoyl-CoA [Eikmanns 1990]; pentanoyl-CoA + acetate -> acetyl-CoA + pentanoate [Eikmanns 1990]; propionyl-CoA + (Z)-5-hydroxy-2-pentenoate -> propionate + (Z)-5-hydroxy-2-pentenoyl-CoA [Eikmanns 1990]; propionyl-CoA + acetate <=> acetyl-CoA + propanoate [Eikmanns 1990]
Inhibitors (-) in Anaerocolumna aminovalerica: ADP (slightly) [Eikmanns 1990]; ATP [Eikmanns 1990]; CTP [Eikmanns 1990]; GTP (slightly) [Eikmanns 1990]; not inhibited by AMP [Eikmanns 1990]; Sodium boranate (only in presence of a CoA substrate) [Eikmanns 1990]; UTP (slightly) [Eikmanns 1990]
Ki in Anaerocolumna aminovalerica: 3 mM for ATP (pH 8.0, 25°C substrate acetate, non-competitive inhibition) [Eikmanns 1990]; 3 mM for ATP (pH 8.0, 25°C substrate propionyl-CoA, competitive inhibition) [Eikmanns 1990]; 5 mM for ATP (pH 8.0, 25°C substrate 5-hydroxypentanoyl-CoA, competitive inhibition) [Eikmanns 1990]
KM in Anaerocolumna aminovalerica: 0.0038 mM for 5-hydroxypentanoyl-CoA (pH 8.0, 25°C, cosubstrate (Z)-5-hydroxy-2-pentenoate) [Eikmanns 1990]; 0.009 mM for propionyl-CoA (pH 8.0, 25°C, cosubstrate (Z)-5-hydroxy-2-pentenoate) [Eikmanns 1990]; 0.018 mM for acetyl-CoA (pH 8.0, 25°C, cosubstrate (Z)-5-hydroxy-2-pentenoate) [Eikmanns 1990]; 0.029 mM for butyryl-CoA (pH 8.0, 25°C, cosubstrate (Z)-5-hydroxy-2-pentenoate) [Eikmanns 1990]; 0.03 mM for (Z)-5-hydroxypent-2-enoyl-CoA (pH 8.0, 25°C, cosubstrate acetate) [Eikmanns 1990]; 0.037 mM for pentanoyl-CoA (pH 8.0, 25°C, cosubstrate (Z)-5-hydroxy-2-pentenoate) [Eikmanns 1990]; 0.07 mM for butyryl-CoA (pH 8.0, 25°C, cosubstrate acetate) [Eikmanns 1990]; 0.1 mM for 5-hydroxypentanoyl-CoA (pH 8.0, 25°C, cosubstrate acetate) [Eikmanns 1990]; 0.12 mM for propionyl-CoA (pH 8.0, 25°C, acetate) [Eikmanns 1990]; 0.45 mM for pentanoyl-CoA (pH 8.0, 25°C, cosubstrate acetate) [Eikmanns 1990]; 4 mM for (Z)-5-hydroxy-2-pentenoate (pH 8.0, 25°C, cosubstrate acetyl-CoA) [Eikmanns 1990]; 20 mM for acetate (pH 8.0, 25°C, cosubstrate propionyl-CoA) [Eikmanns 1990]
Specific activity in Anaerocolumna aminovalerica: 38-46 µmol/min/mg [Eikmanns 1990]
Subunits in Anaerocolumna aminovalerica: tetramer (4 * 47000, homotetramer, SDS-PAGE) [Eikmanns 1990]
Molecular weight in Anaerocolumna aminovalerica: 47000 Da (4 * 47000, homotetramer, SDS-PAGE) [Eikmanns 1990]; 155000-160000 Da (gradient PAGE) [Eikmanns 1990]; 178000 Da (average molecular mass) [Eikmanns 1990]; 180000-195000 Da (gel filtration, Superose 6) [Eikmanns 1990]
Storage in Anaerocolumna aminovalerica: -20°C, no loss of activity observed after storage for several months [Eikmanns 1990]; 4°C, lose 50% of its activity within 2 months when kept in 20 mM potassium phosphate buffer, pH 6.8 [Eikmanns 1990]
Natural substrates and products in Anaerocolumna aminovalerica T2-7: 5-hydroxypentanoyl-CoA + acetate -> acetyl-CoA + 5-hydroxypentanoate [Eikmanns 1990]
Substrates and products in Anaerocolumna aminovalerica T2-7: acetyl-CoA + acetate -> acetyl-CoA + acetate [Eikmanns 1990]; butyryl-CoA + acetate -> acetyl-CoA + butanoate [Eikmanns 1990]; all substrates are bond in a (Z)-2,3-conformation to the enzyme, crotonate, (E)-5-hydroxy-2-pentenoate, (E)-2-pentenoate and 2,4-pentadienoate are no substrates [Eikmanns 1990]; propionyl-CoA + acetate <=> acetyl-CoA + propanoate [Eikmanns 1990]

Enzyme: EC 2.8.3.14: 5-hydroxypentanoate CoA-transferase.
BRENDA pathways: alanine metabolism; butanoate fermentation; glutamate and glutamine metabolism; propanol degradation
KEGG pathways: Butanoate metabolism; Propanoate metabolism; Pyruvate metabolism
MetaCyc pathways: 4-aminobutanoate degradation V; L-glutamate degradation V (via hydroxyglutarate); L-glutamate degradation XI (reductive Stickland reaction); acetyl-CoA fermentation to butanoate; gallate degradation III (anaerobic); propanoate fermentation to 2-methylbutanoate; pyruvate fermentation to propanoate II (acrylate pathway); succinate fermentation to butanoate
Protein in Anaerocolumna aminovalerica: T2-7 [Eikmanns 1990]
Protein in Anaerocolumna aminovalerica T2-7: T2-7 [Eikmanns 1990]

References:
[Eikmanns 1990] Eikmanns, U.; Buckel, W. Properties of 5-hydroxyvalerate CoA-transferase from Clostridium aminovalericum (1990), Biol. Chem. Hoppe-Seyler, 371, 1077-1082.